Reaction: H+ + NADPH + O2 + 7-Methoxyresorufin <-> Methanol + NADP+ + Resorufin (SABIO-RK)
MetaNetX Reaction: MNXR132370

Gallus gallus: unspecific monooxygenase (EC 1.14.14.1), CYP1A4 (P79760). Source: Characterization of chicken cytochrome P450 1A4 and 1A5: inter-paralog comparisons of substrate preference and inhibitor selectivity (PMID 23474502).
  - NADPH + H+ + O2 + 7-Methoxyresorufin => Methanol + Resorufin + NADP+; tissue liver; rate law Michaelis-Menten; recombinant; pH 7.5, 37 °C; concentration(7-Methoxyresorufin) 0 to 2e-06 M, concentration(unknown compound) 5e-08 M, Km(7-Methoxyresorufin) 1.71e-06 ± 3.2e-07 M, Vmax 0.04717 ± 0.005 mol s^-1 mol^-1, Vmax/Km(7-Methoxyresorufin) 2.767e+04 ± 5000 M^-1 s^-1, concentration(NADPH) 0.00025 M
  - NADPH + 7-Methoxyresorufin + H+ + O2 => NADP+ + Resorufin + Methanol; tissue liver; inhibited by alpha-Naphthoflavone
  - H+ + O2 + NADPH + 7-Methoxyresorufin => Methanol + NADP+ + Resorufin; tissue liver; inhibited by Ketoconazole
Gallus gallus: unspecific monooxygenase (EC 1.14.14.1), CYP1A5 (P79761). Source: Characterization of chicken cytochrome P450 1A4 and 1A5: inter-paralog comparisons of substrate preference and inhibitor selectivity (PMID 23474502).
  - H+ + O2 + NADPH + 7-Methoxyresorufin => Methanol + NADP+ + Resorufin; tissue liver; rate law Michaelis-Menten; recombinant; pH 7.5, 37 °C; concentration(unknown compound) 5e-08 M, Vmax/Km(7-Methoxyresorufin) 3.3e+04 ± 833.3 M^-1 s^-1, Vmax 0.04533 ± 0.001667 mol s^-1 mol^-1, concentration(7-Methoxyresorufin) 0 to 2e-06 M, concentration(NADPH) 0.00025 M, Km(7-Methoxyresorufin) 1.39e-06 ± 1e-07 M
  - H+ + 7-Methoxyresorufin + O2 + NADPH => Resorufin + Methanol + NADP+; tissue liver; inhibited by alpha-Naphthoflavone
  - H+ + O2 + 7-Methoxyresorufin + NADPH => NADP+ + Resorufin + Methanol; tissue liver; inhibited by Ketoconazole
  - O2 + NADPH + 7-Methoxyresorufin + H+ => NADP+ + Methanol + Resorufin; tissue liver; inhibited by Piperonylbutoxide
  - H+ + 7-Methoxyresorufin + NADPH + O2 => Resorufin + Methanol + NADP+; tissue liver; inhibited by Furafylline
Sus scrofa: unspecific monooxygenase (EC 1.14.14.1). Source: EROD and MROD as Markers of Cytochrome P450 1A Activities in Hepatic Microsomes from Entire and Castrated Male Pigs (PMID 22574004).
  - 7-Methoxyresorufin + H+ + O2 + NADPH => Resorufin + NADP+ + Methanol; tissue liver; rate law Michaelis-Menten; pH 7.4, 37 °C; concentration(7-Methoxyresorufin) 1.56e-08 to 3e-06 M, Km(7-Methoxyresorufin) 2e-08 M, concentration(unknown compound) 0.4 mg/ml, concentration(NADPH) 0.001 M, Vmax 1.333e-11 mol s^-1 g^-1
  - O2 + NADPH + H+ + 7-Methoxyresorufin => Methanol + NADP+ + Resorufin; tissue liver; inhibited by Ellipticine; rate law Inhibition; pH 7.4, 37 °C; Ki(Ellipticine) 2.4e-08 M, concentration(7-Methoxyresorufin) 2.5e-07 to 2e-06 M, concentration(unknown compound) 0.4 mg/ml, concentration(Ellipticine) 1e-07 to 2e-05 M, concentration(NADPH) 0.001 M
  - 7-Methoxyresorufin + NADPH + O2 + H+ => Methanol + Resorufin + NADP+; tissue liver; inhibited by Furafylline; rate law Inhibition; pH 7.4, 37 °C; Ki(Furafylline) 0.0001027 M, concentration(7-Methoxyresorufin) 2.5e-07 to 2e-06 M, concentration(Furafylline) 1e-05 to 0.0001 M, concentration(NADPH) 0.001 M, concentration(unknown compound) 0.4 mg/ml
  - H+ + 7-Methoxyresorufin + NADPH + O2 => Resorufin + Methanol + NADP+; tissue liver; rate law Michaelis-Menten; pH 7.4, 37 °C; Km(7-Methoxyresorufin) 1.4e-07 M, concentration(unknown compound) 0.4 mg/ml, concentration(7-Methoxyresorufin) 1.56e-08 to 3e-06 M, concentration(NADPH) 0.001 M, Vmax 4.333e-11 mol s^-1 g^-1
  - 7-Methoxyresorufin + NADPH + H+ + O2 => NADP+ + Resorufin + Methanol; tissue liver; inhibited by Ellipticine; rate law Inhibition; pH 7.4, 37 °C; Ki(Ellipticine) 1.9e-08 M, concentration(Ellipticine) 1e-07 to 2e-05 M, concentration(7-Methoxyresorufin) 2.5e-07 to 2e-06 M, concentration(NADPH) 0.001 M, concentration(unknown compound) 0.4 mg/ml
  - NADPH + O2 + 7-Methoxyresorufin + H+ => NADP+ + Resorufin + Methanol; tissue liver; inhibited by Furafylline; rate law Inhibition; pH 7.4, 37 °C; Ki(Furafylline) 3.76e-05 M, concentration(Furafylline) 1e-05 to 0.0001 M, concentration(7-Methoxyresorufin) 2.5e-07 to 2e-06 M, concentration(NADPH) 0.001 M, concentration(unknown compound) 0.4 mg/ml
  - H+ + NADPH + 7-Methoxyresorufin + O2 => Methanol + Resorufin + NADP+; tissue liver; inhibited by alpha-Naphthoflavone; rate law Inhibition; pH 7.4, 37 °C; concentration(unknown compound) 0.4 mg/ml, concentration(alpha-Naphthoflavone) 1e-07 to 2e-05 M, concentration(7-Methoxyresorufin) 2.5e-07 to 2e-06 M, Ki(alpha-Naphthoflavone) 1.4e-08 M, concentration(NADPH) 0.001 M
  - NADPH + 7-Methoxyresorufin + O2 + H+ => NADP+ + Resorufin + Methanol; tissue liver; inhibited by alpha-Naphthoflavone; rate law Inhibition; pH 7.4, 37 °C; concentration(alpha-Naphthoflavone) 1e-07 to 2e-05 M, concentration(NADPH) 0.001 M, concentration(7-Methoxyresorufin) 2.5e-07 to 2e-06 M, concentration(unknown compound) 0.4 mg/ml, Ki(alpha-Naphthoflavone) 1.8e-08 M